Organism: Homo sapiens
EC: 4.1.1.37

Function:
Catalyzes the decarboxylation of four acetate groups of uroporphyrinogen-III to yield coproporphyrinogen-III.

Reactions catalysed:
Uroporphyrinogen I => Coproporphyrinogen I + 4 Carbon dioxide
Uroporphyrinogen III => Coproporphyrinogen III + 4 Carbon dioxide

Enzyme or complex: Uroporphyrinogen decarboxylase (UROD, UniProt P06132)